Organism: Mycoplasmopsis agalactiae (strain NCTC 10123 / CIP 59.7 / PG2) (Mycoplasma agalactiae)

Member: Phosphate acyltransferase, gene plsX (MAG4400), UniProt A5IYM9, EC 2.3.1.274
  a fatty acyl-[ACP] + phosphate = an acyl phosphate + holo-[ACP] [RHEA:42292]
  Location: Cytoplasm
  Evidence for the pathway: by sequence model
Member: Glycerol-3-phosphate acyltransferase, gene plsY (MAG3620), UniProt A5IYF1, EC 2.3.1.275
  an acyl phosphate + sn-glycerol 3-phosphate = a 1-acyl-sn-glycero-3-phosphate + phosphate [RHEA:34075]
  Location: Cell membrane; Multi-pass membrane protein
  Evidence for the pathway: by sequence model

Pathway: phospholipid metabolism (lipid metabolism) in Mycoplasmopsis agalactiae (strain NCTC 10123 / CIP 59.7 / PG2) (Mycoplasma agalactiae).
